MNXR158243: Triacylglycerol Lipase

Reaction: 1,2-Diacylglycerol-Chylomicron-Pool (MNXM1089012) + H2O (WATER) = Monoacylglycerol-Chylomicron-Pool (MNXM1089013) + Fatty-Acid-Chylomicron-Pool (MNXM1092267)
Not balanced or not checked.

The same reaction in each source database:
- BiGG HMR_0003 (Triacylglycerol Lipase): Fatty-Acid-Chylomicron-Pool + Monoacylglycerol-Chylomicron-Pool = H2O H2O + 1,2-Diacylglycerol-Chylomicron-Pool
